MNXR198964: Formate Dehydrogenase (menaquinone-8) (periplasm)

Reaction: PMF (MNXM01) [side 1] + Menaquinol 8 (MNXM1368769) [side 2] + CO2 (MNXM13) [side 1] = PMF (MNXM01) [side 2] + MK-8 (MNXM1370053) [side 2] + H(+) (MNXM1) [side 1] + formate (MNXM39) [side 1]
Mass and charge balanced. Transport between compartments.
Compounds:
- PMF (MNXM01; mnx:PMF), H, charge 1, SMILES [H+]
- Menaquinol 8 (MNXM1368769; biggM:mql8), C51H74O2, charge 0, SMILES CC(C)=CCCC(C)=CCCC(C)=CCCC(C)=CCCC(C)=CCCC(C)=CCCC(C)=CCCC(C)=CCC1=C(O)C2=C(C=CC=C2)C(O)=C1C
- CO2 (MNXM13; chebi:16526), CO2, charge 0, SMILES O=C=O
- MK-8 (MNXM1370053; chebi:205208), C51H72O2, charge 0, SMILES CC(C)=CCCC(C)=CCCC(C)=CCCC(C)=CCCC(C)=CCCC(C)=CCCC(C)=CCCC(C)=CCC1=C(C)C(=O)C2=C(C=CC=C2)C1=O
- H(+) (MNXM1; mnx:PROTON), H, charge 1, SMILES [H+]
- formate (MNXM39; chebi:15740), CHO2, charge -1, SMILES [H]C(=O)[O-]

The same reaction in each source database:
- BiGG FDH5pp (Formate Dehydrogenase (menaquinone-8) (periplasm)): Menaquinol 8 [cytosol] + CO2 CO2 [periplasm] + H+ [periplasm] = 2 H+ [cytosol] + Menaquinone 8 [cytosol] + Formate [periplasm]
